epoxyjanthitrem biosynthetic gene cluster (FunBGCs FBGC00183)

Organism: Epichloe sp. LpTG-3 AR37
Core enzymes: TC (Pyr4), PT (PaxC), PT (DMATS), PT (DMATS), PPPS

Genes, in cluster order
- idtP (UUW39075.1): cytochrome P450 monooxygenase IdtP
- idtQ (UUW39076.1): cytochrome P450 monooxygenase IdtQ
- idtF (UUW39077.1): DMATS-type prenyltransferase IdtF
- idtC (UUW39078.1): prenyltransferase IdtC
- idtB (UUW39079.1): terpene cyclase IdtB
- idtG (UUW39080.1): geranylgeranyl pyrophosphate synthase IdtG
- idtS (UUW39081.1): hypothetical protein IdtS
- idtM (UUW39082.1): FAD-dependent monooxygenase IdtM
- idtK (UUW39083.1): cytochrome P450 monooxygenase IdtK
- idt3 (UUW39084.1): hypothetical protein Idt3
- PKS (UUW39085.1): truncated polyketide synthase PKS
- idt1 (UUW39086.1): cytochrome P450 monooxygenase Idt1
- idtA (UUW39087.1): acetyltransferase IdtA
- idtD (UUW39088.1): DMATS-type prenyltransferase IdtD
- transposase (UUW39089.1): transposase Transposase
- unknown (UUW39090.1): DDE endonuclease domain-containing protein Unknown
- idtO (UUW39091.1): FAD-linked oxidoreductase IdtO

References: doi:10.3389/ffunb.2022.944234